Rivaroxaban
Homo sapiens, Comparative Toxicogenomics Database, MeSH D000069552

Rivaroxaban results in decreased activity of protein:
- F10 (PMID 16084352)

Interactions in context:
- CYP2J2 polymorphism affects the metabolism of Rivaroxaban (PMID 39643151)
- CYP2J2 polymorphism results in increased hydroxylation of Rivaroxaban (PMID 39643151)
- CYP3A4 protein results in increased hydroxylation of Rivaroxaban (PMID 34189909)
- erdafitinib inhibits the reaction [CYP3A4 protein results in increased hydroxylation of Rivaroxaban] (PMID 34189909)
- CYP3A5 protein results in increased hydroxylation of Rivaroxaban (PMID 34189909)
- erdafitinib inhibits the reaction [CYP3A5 protein results in increased hydroxylation of Rivaroxaban] (PMID 34189909)
